Relations of Homo sapiens IGFBP5 in Comparative Toxicogenomics Database, through Pathway Commons
Gene-to-gene relations here were derived automatically, often by joining two papers through a shared chemical. They need not mean that one gene acts on the other.

IGFBP5 controls expression of COL1A1 [PMID 17595320].
IGFBP5 has its expression controlled by INS [PMID 28628672]; NOG [PMID 27188386].
IGFBP5 is affected by (+)-catechin [PMID 24763279]; 14-Deoxy-11,12-didehydroandrographolide [PMID 22101062]; 17alpha-ethynylestradiol [PMID 18936297]; 17beta-estradiol [PMID 11509743, 14699072, 15159206, 17555868, 19619570, 20660070 and 4 more]; 2,3,7,8-tetrachlorodibenzodioxine [PMID 17555868, 19619570, 21570461, 26139165, 34747641, 36370075]; 2-methylcholine [PMID 21179406]; 3,3',5,5'-tetrabromobisphenol A [PMID 25172293, 33476716]; 3-isobutyl-1-methyl-7H-xanthine [PMID 28628672]; 4,4'-sulfonyldiphenol [PMID 33476716]; 4-hydroxyphenyl retinamide [PMID 16671099, 28973697]; 5-aza-2'-deoxycytidine [PMID 16507463]; 5-fluorouracil [PMID 16557594]; 8-Br-cAMP [PMID 20147733, 22079614]; Arsenic [PMID 32525701]; Arsenic Trioxide [PMID 27430728]; Bisphenol B [PMID 34186270]; CGP 52608 [PMID 28238834]; Dasatinib [PMID 20579391]; Delta(9)-tetrahydrocannabinol [PMID 17578508, 18454173]; Enterolactone [PMID 19167446]; L-ascorbic acid [PMID 16443354]; N(alpha)-methyl-L-tryptophan [PMID 31054353]; N-nitrosodiethylamine [PMID 21527772]; Nonylphenol [PMID 15159206]; Resveratrol [PMID 15280659, 19167446, 19228061].
IGFBP5 is affected by S-(1,2-dichlorovinyl)-L-cysteine [PMID 35811015]; Thiorphan [PMID 16405511]; Vanadium [PMID 19000753]; Zinc deficiency [PMID 16979875]; acrylamide [PMID 32763439]; all-trans-retinoic acid [PMID 16443354, 21934132, 23724009]; aluminium trifluoride [PMID 11996908]; amphotericin B [PMID 20849824]; androgen [PMID 17823924]; aristolochic acid A [PMID 33212167]; arsenite(3-) [PMID 31646340]; atrazine [PMID 22378314]; benzo[a]pyrene [PMID 27901495]; benzylpenicillin [PMID 24737281]; bisphenol A [PMID 21826169, 25181051, 29275510, 30816183, 32145629, 34947998 and 1 more]; bisphenol F [PMID 33476716, 34186270]; cadmium atom [PMID 31646340]; carbamazepine [PMID 25979313]; cisplatin [PMID 20849824, 21151649]; cortisol [PMID 21267416]; coumestrol [PMID 19167446]; crocidolite asbestos [PMID 29523930]; curcumin [PMID 27430728]; cyclophosphamide [PMID 15331540, 20849824]; cytarabine [PMID 21198554].
IGFBP5 is affected by dexamethasone [PMID 25047013, 28628672]; dimethylarsinous acid [PMID 16507463]; dorsomorphin [PMID 27188386]; doxorubicin [PMID 29803840, 30031762]; entinostat [PMID 26272509, 27188386]; estriol [PMID 15159206]; ethanol [PMID 23378141, 30319688]; fluvastatin [PMID 16996129]; folic acid [PMID 17320366, 23378141]; formaldehyde [PMID 28937961]; fulvestrant [PMID 31646340]; hydrogen peroxide [PMID 12414654, 32949572]; indometacin [PMID 28628672]; iron dichloride [PMID 35984750]; isoflavones [PMID 16365062]; isotretinoin [PMID 20436886]; lipopolysaccharide [PMID 35811015]; medroxyprogesterone acetate [PMID 20843944]; menadione [PMID 12414654]; mercury dibromide [PMID 26272509]; methylarsonous acid [PMID 16507463, 22108045]; methylmercury chloride [PMID 28001369]; mifepristone [PMID 17584828]; p-chloromercuribenzoic acid [PMID 26272509, 27188386]; phorbol 13-acetate 12-myristate [PMID 16979875].
IGFBP5 is affected by progesterone [PMID 18070364, 20660070, 20864642]; silicon dioxide [PMID 25895662]; sodium arsenite [PMID 16507463, 17451858, 24570342, 25493608, 34032870]; sunitinib [PMID 31533062]; tamoxifen [PMID 14699072]; temozolomide [PMID 31758290]; tert-butyl hydroperoxide [PMID 12414654]; thapsigargin [PMID 22378314, 29453283]; theophylline [PMID 16083514]; thimerosal [PMID 27188386]; trichostatin A [PMID 24935251, 26272509, 27188386]; triclosan [PMID 30510588]; troglitazone [PMID 19140230]; tunicamycin [PMID 22378314]; valproic acid [PMID 24935251, 25979313, 28001369, 29154799]; vorinostat [PMID 27188386]; zoledronic acid [PMID 16996129].
IGFBP5 is in a complex with RORA.